Unassigned in Escherichia coli W
Subsystem of iECW_1372, a genome-scale metabolic model of Escherichia coli W. It holds 27 reactions and 37 genes.

1. Aconitate isomerase (spontaneous) (ACONIs), EC 5.3.3.7
   Trans-Aconitate <-> Cis-Aconitate  (cytosol)
   Genes: none (spontaneous)
   Rhea 17266, 17268; KEGG R02244; MetaNetX MNXR95382

2. Trans-aconitate methyltransferase (ACONMT), EC 2.1.1.144
   Trans-Aconitate + S-Adenosyl-L-methionine -> E-3-carboxy-2-pentenedioate 6-methyl ester + S-Adenosyl-L-homocysteine  (cytosol)
   Genes: tam
   Rhea 14971, 14970; KEGG R05763; MetaNetX MNXR95383

3. Apolipoprotein N-acyltransferase (phosphatidylethanolamine, periplasm) (ALPATE160pp)
   Applipoprotein + Phosphatidylethanolamine (dihexadecanoyl, n-C16:0) -> 2-Acyl-sn-glycero-3-phosphoethanolamine (n-C16:0) + Lipoprotein  (periplasm)
   Genes: lnt and lpp
   MetaNetX MNXR95782

4. Apolipoprotein N-acyltransferase (phosphatidylglycerol, periplasm) (ALPATG160pp)
   Applipoprotein + Phosphatidylglycerol (dihexadecanoyl, n-C16:0) -> 2-Acyl-sn-glycero-3-phosphoglycerol (n-C16:0) + Lipoprotein  (periplasm)
   Genes: lnt and lpp
   MetaNetX MNXR95784

5. Carbamate kinase (CBMKr), EC 2.7.2.2
   ATP + CO2 + Ammonium <-> ADP + Carbamoyl phosphate + 2 H+  (cytosol)
   Genes: ybcF or yahI or yqeA
   Rhea 10154, 10152; KEGG R00150; MetaNetX MNXR96482

6. Choline dehydrogenase (CHOLD), EC 1.1.1.1
   Choline + NAD+ -> Betaine aldehyde + H+ + NADH  (cytosol)
   Genes: betA
   Rhea 33054, 33052; KEGG R08557; MetaNetX MNXR96697

7. Betaine-aldehyde dehydrogenase (BETALDHx), EC 1.2.1.8
   Betaine aldehyde + H2O + NAD+ -> Glycine betaine + 2 H+ + NADH  (cytosol)
   Genes: betB
   Rhea 15305, 15306; KEGG R02565; MetaNetX MNXR96237

8. Betaine-aldehyde dehydrogenase (BETALDHy), EC 1.2.1.8
   Betaine aldehyde + H2O + NADP+ -> Glycine betaine + 2 H+ + NADPH  (cytosol)
   Genes: betB
   Rhea 30070, 30069; KEGG R02566; MetaNetX MNXR96238

9. Catalase (CAT), EC 1.11.1.21, 1.11.1.6
   2 Hydrogen peroxide -> 2 H2O + O2  (cytosol)
   Genes: katE or katG
   Rhea 20309, 20310; KEGG R00009; MetaNetX MNXR96455 Closed in the default model.

10. Cyanide sulfurtransferase (CYANST), EC 2.8.1.1
   Hydrogen cyanide + Thiosulfate -> H+ + Sulfite + Thiocyanate  (cytosol)
   Genes: glpE
   Rhea 16883, 16884; KEGG R01931; MetaNetX MNXR138187

11. DsbA protein reoxidation reaction (aerobic) (DSBAO1)
   Periplasmic protein disulfide isomerase I (reduced) [periplasm] + Ubiquinone-8 [cytosol] -> Periplasmic protein disulfide isomerase I (oxidized) [periplasm] + Ubiquinol-8 [cytosol]
   Genes: dsbA and dsdB
   MetaNetX MNXR97791

12. DsbA protein reoxidation reaction (anaerobic) (DSBAO2)
   Periplasmic protein disulfide isomerase I (reduced) [periplasm] + Menaquinone 8 [cytosol] -> Periplasmic protein disulfide isomerase I (oxidized) [periplasm] + Menaquinol 8 [cytosol]
   Genes: dsbA and dsdB
   MetaNetX MNXR97792

13. DsbC:glutathione thiotransferase (DSBCGT)
   Protein disulfide isomerase II (oxidized) + 2 Reduced glutathione -> Protein disulfide isomerase II (reduced) + Oxidized glutathione  (periplasm)
   Genes: dsbC
   MetaNetX MNXR97793

14. DsbD reductase (DSBDR)
   Fused thiol:disulfide interchange protein (oxidized) + Reduced thioredoxin -> Fused thiol:disulfide interchange protein (reduced) + Oxidized thioredoxin  (cytosol)
   Genes: (dipZ and trxC) or (dipZ and trxA)
   MetaNetX MNXR97794

15. DsbG:glutathione thiotransferase (DSBGGT)
   Periplasmic disulfide isomerase/thiol-disulphide oxidase (oxidized) + 2 Reduced glutathione -> Periplasmic disulfide isomerase/thiol-disulphide oxidase (reduced) + Oxidized glutathione  (periplasm)
   Genes: dsbG
   MetaNetX MNXR97795

16. Glutaredoxin reductase (GRXR), EC 1.8.4.2
   Glutaredoxin (oxidized) + 2 Reduced glutathione -> Glutaredoxin (reduced) + Oxidized glutathione  (cytosol)
   Genes: grxB or grxC or grxD or grxA
   MetaNetX MNXR100431

17. Glutathione peridoxase (GTHPi_copy1), EC 1.11.1.9
   2 Reduced glutathione + Hydrogen peroxide -> Oxidized glutathione + 2 H2O  (cytosol)
   Genes: btuE
   Rhea 16833, 16836; KEGG R00274; MetaNetX MNXR100446

18. Flavodoxin reductase (NADPH) (FLDR2)
   2 Flavodoxin semi oxidized + NADPH -> 2 Flavodoxin reduced + H+ + NADP+  (cytosol)
   Genes: (fldA and fpr) or (fldB and fpr)
   MetaNetX MNXR99599

19. HCO3 equilibration reaction (HCO3E), EC 4.2.1.1
   CO2 + H2O <-> H+ + Bicarbonate  (cytosol)
   Genes: can or cynT
   Rhea 10749, 10748; KEGG R10092, R00132; MetaNetX MNXR100482

20. Oxamate transcarbamoylase (OXAMTC), EC 2.1.3.5
   Oxalureate + Phosphate -> Carbamoyl phosphate + Oxamate  (cytosol)
   Rhea 22986, 22985; KEGG R02937; MetaNetX MNXR102236

21. Phosphonate hydrogenase (periplasm) (PPTHpp)
   H2O + Phosphonate -> Hydrogen + Phosphate  (periplasm)
   Genes: phoA
   Rhea 29453, 29454; MetaNetX MNXR103149

22. Selenophosphate synthase (SELNPS), EC 2.7.9.3
   ATP + H2O + Selenide -> AMP + Phosphate + Selenophosphate  (cytosol)
   Genes: selD
   Rhea 18740, 18739; KEGG R03595; MetaNetX MNXR104322

23. Superoxide dismutase (SPODM), EC 1.15.1.1
   2 H+ + 2 Superoxide anion -> Hydrogen peroxide + O2  (cytosol)
   Genes: sodA or sodB
   Rhea 20696, 20699; KEGG R00275; MetaNetX MNXR104498 Closed in the default model.

24. Superoxide dismutase (SPODMpp), EC 1.15.1.1
   2 H+ + 2 Superoxide anion -> Hydrogen peroxide + O2  (periplasm)
   Genes: sodC
   Rhea 20696, 20699; KEGG R00275; MetaNetX MNXR104498 Closed in the default model.

25. Hydrogen peroxide reductase (thioredoxin) (THIORDXi), EC 1.11.1.15, 1.11.1.16
   Hydrogen peroxide + Reduced thioredoxin -> 2 H2O + Oxidized thioredoxin  (cytosol)
   Genes: (bcp and trxA) or (bcp and trxC) or btuE
   MetaNetX MNXR104815

26. Uricase (URIC), EC 1.7.3.3
   2 H2O + O2 + Urate -> Allantoin + CO2 + Hydrogen peroxide  (cytosol)
   Rhea 30654, 30652; MetaNetX MNXR105159

27. Flavodoxin reductase (NADPH) (FLDR), EC 1.19.1.1
   Flavodoxin (oxidized) - obsolete + H+ + NADPH -> Flavodoxin (reduced) - obsolete + NADP+  (cytosol)
   Genes: (ygfZ and bcsZ) or (fklB and bcsZ)
   KEGG R11485; MetaNetX MNXR99598

Genes: tam, lnt, lpp, ybcF, yahI, yqeA, betB, betA, katE, katG, glpE, dsbA, dsdB, dsbC, dipZ, trxC, trxA, dsbG, grxB, grxC, grxD, grxA, btuE, fldA, fpr, fldB, can, cynT, phoA, selD, sodA, sodB, sodC, bcp, ygfZ, bcsZ, fklB